Reaction: 3-Hydroxy-2-naphthoate + O2 = 3-[6-(Carboxymethylene)cyclohexa-2,4-dien-1-ylidene]-2-oxopropanate
Mass and charge balanced.

The same reaction in each source database:
- KEGG: 3-Hydroxy-2-naphthoate + Oxygen <=> 3-[6-(Carboxymethylene)cyclohexa-2,4-dien-1-ylidene]-2-oxopropanate
- ModelSEED: O2 + 3-Hydroxy-2-naphthoate = H+ + 3-[6-(Carboxymethylene)cyclohexa-2,4-dien-1-ylidene]-2-oxopropanate

Names: R07691
EC numbers: 1.13.11.-
Source identifiers: KEGG R07691, ModelSEED rxn07505
MetaNetX MNXR111284
